Ascorbic acid biosynthesis by the L-galactose pathway in plants
Molecular evolution of GDP-L-galactose phosphorylase, a key regulatory gene in plant ascorbate biosynthesis. Junjie Tao, et al. AoB Plants. 2020 Dec;12(6):plaa055. PMC7640755, F1

Ascorbic acid biosynthesis by the L-galactose pathway in plants. Enzymes involved in L-galactose pathway are labelled in the circles, including (1) PGI: glucose-6-phosphate isomerase; (2) PMI: mannose-6-phosphate isomerase; (3) PMM: phosphomannomutase; (4) GMP: GDP-mannose pyrophosphorylase; (5) GME: GDP-mannose-3′,5′-epimerase; (6) GGP: GDP-L-galactose phosphorylase; (7) GPP: L-galactose-1-phosphate phosphatase; (8) GalDH: L-galactose dehydrogenase; (9) GalLDH: L-galactono-1,4-lactone dehydrogenase.
